Towards Precision Oncology: The Role of Smoothened and Its Variants in Cancer
Towards Precision Oncology: The Role of Smoothened and Its Variants in Cancer. Alina Nicheperovich, et al. J Pers Med. 2022 Oct;12(10):1648. PMC9605185, F3

Smo-dependent Hh signalling (created with BioRender.com (accessed on 28 September 2020)). (a) The canonical pathway. Binding of Hh ligand to Ptc removes Ptc from the primary cilium ① and releases Smo from inhibition. This stimulates accumulation of the receptor on the surface membrane due to increased trafficking of Smo-containing intracellular vesicles ②. The C-tail of Smo is then phosphorylated by CK1α and GRK2 ③, which facilitates ciliary accumulation of the receptor ④. In the primary cilium, Smo interacts with Evc/Evc2. This releases Gli from inhibition by SUFU ⑤. Gli moves into the nucleus, where it gets converted into GliA ⑥. GliA activates transcription of the Hh target genes. (b) Type II non-canonical signalling. Hh binding to Ptc releases inhibition of Smo, which allows it to interact with Gi. This triggers dissociation of Gi into ⍺ and β subunits. The latter activates PLC . This leads to production of IP3, which triggers calcium spikes through the opening of Ca2+ channels in the ER. Gβ also activates PI3K. This stimulates RhoA and Rac to trigger cytoskeleton rearrangements. Finally, Gβ stimulates assembly of the CARMA-BCL-10-MALT1 complex, which stimulates the release of NF-κB from its inhibitor (IκB). NF-κB translocates into the nucleus, where it induces expression of its own target genes.

Possible Homo sapiens genes, matched automatically to the figure's text: SMO, GRK2, EVC2, RHOA, SUFU, RAC1, MALT1, BCL10
Possible Mus musculus genes, matched automatically to the figure's text: Smo, Grk2, Evc2, Rhoa, Sufu, Rac1, Malt1
